A pathway in Homo sapiens.

Interactions:
- GNAQ leads to TRIO
- GNAQ leads to (PLCB1, PLCB2, PLCB3, PLCB4)
- TRIO leads to RHOA
- RHOA leads to (PKN1, PKN2, PKN3)
- RHOA leads to ROCK1
- (PKN1, PKN2, PKN3) leads to FAK (PTK2) (dashed line)
- FAK (PTK2) leads to (PIK3CA, PIK3CB, PIK3CD, PIK3R1, PIK3R2, PIK3R3)
- FAK (PTK2) inhibits LATS1:LATS2:MOB1A complex
- FAK (PTK2) leads to YAP1
- (PIK3CA, PIK3CB, PIK3CD, PIK3R1, PIK3R2, PIK3R3) leads to (AKT1, AKT2, AKT3)
- (AKT1, AKT2, AKT3) inhibits TSC1:TSC2 complex
- TSC1:TSC2 complex inhibits MTOR
- MTOR leads to Aberrant cell growth Survival Cancer [nucleus]
- LATS1:LATS2:MOB1A complex inhibits YAP1
- YAP1 leads to YAP1 [nucleus]
- ROCK1 leads to FAK (PTK2) (dashed line)
- (PLCB1, PLCB2, PLCB3, PLCB4) leads to DAG (dashed line)
- DAG leads to PKC (dashed line)
- PKC leads to MAPK1 (dashed line)
- MAPK1 leads to Aberrant cell growth Survival Cancer [nucleus] (dashed line)
- (FAK inhibitor, Darovasertib) leads to Cell death Tumor regression (dashed line)
- Darovasertib inhibits (PKN1, PKN2, PKN3)
- Darovasertib inhibits PKC
- FAK inhibitor inhibits FAK (PTK2)
- (TEAD1, YAP1, TEAD2, TEAD3, TEAD4) -> Aberrant cell growth Survival Cancer [nucleus] (transcription/translation) (dashed line)

Genes and proteins (33): TEAD1, GNAQ, TSC1, YAP1, PTK2, MTOR, PIK3CA, TRIO, RHOA, PKN1, ROCK1, TEAD2, TEAD3, TEAD4, PLCB1, PLCB2, PLCB3, PLCB4, MAPK1, LATS1, LATS2, MOB1A, PKN2, PKN3, AKT1, AKT2, AKT3, TSC2, PIK3CB, PIK3CD, PIK3R1, PIK3R2, PIK3R3

Metabolites: FAK inhibitor (CHEBI:76617), Darovasertib (DrugBank DB16059), DAG (CHEBI:18035)

Pathway name: Inhibition of GNAQ-regulated signaling in uveal melanoma
Organism: Homo sapiens. WikiPathways WP5490.
Classified as: G protein mediated signaling pathway; uveal cancer; melanocyte

This pathway describes parallel and converging signaling pathways driven by GNAQ (Gαq) in uveal melanoma, and the inhibitory effects of darovasertib and FAKi (FAK inhibitor). Key points from Arang et al: Darovasertib is a dual inhibitor of PKC and PRK/PKN; downstream of mutant GNAQ darovasertib blocks ERK and diminishes FAK activity; Darovasertib and FAKi act synergistically in preclinical uveal melanoma models.

This pathway model was developed based on Figure 7 in Arang et al.

Diagram labels: Melanocyte; Classical signaling pathway; Non-canonical signaling pathway; Hippo pathway
References:
- Arang N et al. (2023) High-throughput chemogenetic drug screening reveals PKC-RhoA/PKN as a targetable signaling vulnerability in GNAQ-driven uveal melanoma. Cell Rep Med. PMID 37858338